RBKS (HGNC:30325)
Organism: Homo sapiens
Type: Gene Ontology causal activity model
Gene products: RBKS

Other statements:
- RBKS (located in cytoplasm) [direct assay: PMID 22558177]